C1b-C1y:*-C1z:C7a+C8y-C7a+C8y; C5a-C1z:*-C1y:C1a+C1b+O5a-C1a+C1x+O1a
KEGG reaction class RC01671 (atom-type changes at the reaction centre, the different atoms and the matched atoms)

## Substrate-product pairs
- Methyl nogalonate / Auraviketone
- Methyl nogalonate / Nogalaviketone

## Reactions
- Methyl nogalonate <=> Auraviketone (R06676)
- Methyl nogalonate <=> Nogalaviketone (R09328)

## Pathways
- Biosynthesis of type II polyketide products (rn01057)
- Metabolic pathways (rn01100)
- Biosynthesis of secondary metabolites (rn01110)

## Orthologs
- nogalonic acid methyl ester cyclase / aklanonic acid methyl ester cyclase [EC:5.5.1.26 5.5.1.23] (K15943)
